# Cnot7 (CCR4-NOT transcription complex, subunit 7)

Organism: Mus musculus
Source: TRRUST v2
Content: regulatory links found by sentence-based text mining and checked by hand

Activated targets (1):
- Tob1 (transducer of ErbB-2.1): PMID 17451368
